A KEGG ortholog group

Functional classification
* KEGG Orthology (KO) > Brite Hierarchies > Protein families: signaling and cellular processes > Glycosylphosphatidylinositol (GPI)-anchored proteins
* Glycosylphosphatidylinositol (GPI)-anchored proteins > Others

Name of this ortholog: shadow of prion protein
KEGG ortholog K27346
Symbol: SPRN, SHO

Genes in model organisms
* Homo sapiens (human): SPRN
* Mus musculus (house mouse): Sprn
* Rattus norvegicus (rat): Sprn
* Danio rerio (zebrafish): sprn

Cross-references
* TC: 1.C.48.1.5

References
* Watts JC et al. The CNS glycoprotein Shadoo has PrP(C)-like protective properties and displays reduced levels in prion infections. EMBO J 26:4038-50 (2007) doi:10.1038/sj.emboj.7601830
* Premzl M et al. Shadoo, a new protein highly conserved from fish to mammals and with similarity to prion protein. Gene 314:89-102 (2003) doi:10.1016/s0378-1119(03)00707-8
